SLIME reaction in Saccharomyces cerevisiae S288C (part 2 of 2)
Subsystem of yeast-GEM, a genome-scale metabolic model of Saccharomyces cerevisiae S288C, version 9.1.1. It holds 188 reactions.

96. triglyceride (1-16:0, 2-18:1, 3-18:1) [endoplasmic reticulum membrane] SLIME rxn
   triglyceride (1-16:0, 2-18:1, 3-18:1) [endoplasmic reticulum membrane] => 0.859411 triglyceride backbone [endoplasmic reticulum membrane] + 0.256429 C16:0 chain [cytoplasm] + 0.564934 C18:1 chain [cytoplasm]
   Note: pseudo-reaction part of the SLIMEr formalism (PR #112); units in mg/gDWh

97. triglyceride (1-16:1, 2-16:1, 3-18:1) [endoplasmic reticulum membrane] SLIME rxn
   triglyceride (1-16:1, 2-16:1, 3-18:1) [endoplasmic reticulum membrane] => 0.829342 triglyceride backbone [endoplasmic reticulum membrane] + 0.508826 C16:1 chain [cytoplasm] + 0.282467 C18:1 chain [cytoplasm]
   Note: pseudo-reaction part of the SLIMEr formalism (PR #112); units in mg/gDWh

98. triglyceride (1-16:1, 2-18:1, 3-18:1) [endoplasmic reticulum membrane] SLIME rxn
   triglyceride (1-16:1, 2-18:1, 3-18:1) [endoplasmic reticulum membrane] => 0.857395 triglyceride backbone [endoplasmic reticulum membrane] + 0.254413 C16:1 chain [cytoplasm] + 0.564934 C18:1 chain [cytoplasm]
   Note: pseudo-reaction part of the SLIMEr formalism (PR #112); units in mg/gDWh

99. triglyceride (1-18:0, 2-16:1, 3-18:1) [endoplasmic reticulum membrane] SLIME rxn
   triglyceride (1-18:0, 2-16:1, 3-18:1) [endoplasmic reticulum membrane] => 0.859411 triglyceride backbone [endoplasmic reticulum membrane] + 0.254413 C16:1 chain [cytoplasm] + 0.284483 C18:0 chain [cytoplasm] + 0.282467 C18:1 chain [cytoplasm]
   Note: pseudo-reaction part of the SLIMEr formalism (PR #112); units in mg/gDWh

100. triglyceride (1-18:0, 2-18:1, 3-18:1) [endoplasmic reticulum membrane] SLIME rxn
   triglyceride (1-18:0, 2-18:1, 3-18:1) [endoplasmic reticulum membrane] => 0.887465 triglyceride backbone [endoplasmic reticulum membrane] + 0.284483 C18:0 chain [cytoplasm] + 0.564934 C18:1 chain [cytoplasm]
   Note: pseudo-reaction part of the SLIMEr formalism (PR #112); units in mg/gDWh

101. triglyceride (1-18:1, 2-16:1, 3-18:1) [endoplasmic reticulum membrane] SLIME rxn
   triglyceride (1-18:1, 2-16:1, 3-18:1) [endoplasmic reticulum membrane] => 0.857395 triglyceride backbone [endoplasmic reticulum membrane] + 0.254413 C16:1 chain [cytoplasm] + 0.564934 C18:1 chain [cytoplasm]
   Note: pseudo-reaction part of the SLIMEr formalism (PR #112); units in mg/gDWh

102. triglyceride (1-18:1, 2-18:1, 3-18:1) [endoplasmic reticulum membrane] SLIME rxn
   triglyceride (1-18:1, 2-18:1, 3-18:1) [endoplasmic reticulum membrane] => 0.885449 triglyceride backbone [endoplasmic reticulum membrane] + 0.8474 C18:1 chain [cytoplasm]
   Note: pseudo-reaction part of the SLIMEr formalism (PR #112); units in mg/gDWh

103. ceramide-1 (C24) [Golgi] SLIME rxn
   ceramide-1 (C24) [Golgi] => 0.652142 ceramide backbone [Golgi] + 0.284483 C18:0 chain [cytoplasm] + 0.368644 C24:0 chain [cytoplasm]
   Note: pseudo-reaction part of the SLIMEr formalism (PR #112); units in mg/gDWh

104. ceramide-1 (C26) [Golgi] SLIME rxn
   ceramide-1 (C26) [Golgi] => 0.680196 ceramide backbone [Golgi] + 0.284483 C18:0 chain [cytoplasm] + 0.396698 C26:0 chain [cytoplasm]
   Note: pseudo-reaction part of the SLIMEr formalism (PR #112); units in mg/gDWh

105. ceramide-2 (C24) [Golgi] SLIME rxn
   ceramide-2 (C24) [Golgi] => 0.668141 ceramide backbone [Golgi] + 0.284483 C18:0 chain [cytoplasm] + 0.368644 C24:0 chain [cytoplasm]
   Note: pseudo-reaction part of the SLIMEr formalism (PR #112); units in mg/gDWh

106. ceramide-2 (C26) [Golgi] SLIME rxn
   ceramide-2 (C26) [Golgi] => 0.696195 ceramide backbone [Golgi] + 0.284483 C18:0 chain [cytoplasm] + 0.396698 C26:0 chain [cytoplasm]
   Note: pseudo-reaction part of the SLIMEr formalism (PR #112); units in mg/gDWh

107. ceramide-2' (C24) [Golgi] SLIME rxn
   ceramide-2' (C24) [Golgi] => 0.668141 ceramide backbone [Golgi] + 0.284483 C18:0 chain [cytoplasm] + 0.368644 C24:0 chain [cytoplasm]
   Note: pseudo-reaction part of the SLIMEr formalism (PR #112); units in mg/gDWh

108. ceramide-2' (C26) [Golgi] SLIME rxn
   ceramide-2' (C26) [Golgi] => 0.696195 ceramide backbone [Golgi] + 0.284483 C18:0 chain [cytoplasm] + 0.396698 C26:0 chain [cytoplasm]
   Note: pseudo-reaction part of the SLIMEr formalism (PR #112); units in mg/gDWh

109. ceramide-3 (C24) [Golgi] SLIME rxn
   ceramide-3 (C24) [Golgi] => 0.684141 ceramide backbone [Golgi] + 0.284483 C18:0 chain [cytoplasm] + 0.368644 C24:0 chain [cytoplasm]
   Note: pseudo-reaction part of the SLIMEr formalism (PR #112); units in mg/gDWh

110. ceramide-3 (C26) [Golgi] SLIME rxn
   ceramide-3 (C26) [Golgi] => 0.712194 ceramide backbone [Golgi] + 0.284483 C18:0 chain [cytoplasm] + 0.396698 C26:0 chain [cytoplasm]
   Note: pseudo-reaction part of the SLIMEr formalism (PR #112); units in mg/gDWh

111. ceramide-4 (C24) [Golgi] SLIME rxn
   ceramide-4 (C24) [Golgi] => 0.70014 ceramide backbone [Golgi] + 0.284483 C18:0 chain [cytoplasm] + 0.368644 C24:0 chain [cytoplasm]
   Note: pseudo-reaction part of the SLIMEr formalism (PR #112); units in mg/gDWh

112. ceramide-4 (C26) [Golgi] SLIME rxn
   ceramide-4 (C26) [Golgi] => 0.728194 ceramide backbone [Golgi] + 0.284483 C18:0 chain [cytoplasm] + 0.396698 C26:0 chain [cytoplasm]
   Note: pseudo-reaction part of the SLIMEr formalism (PR #112); units in mg/gDWh

113. phytosphingosine [endoplasmic reticulum] SLIME rxn
   phytosphingosine [endoplasmic reticulum] => H+ [cytoplasm] + 0.317513 long-chain base backbone [endoplasmic reticulum] + 0.284483 C18:0 chain [cytoplasm]
   Note: pseudo-reaction part of the SLIMEr formalism (PR #112); units in mg/gDWh

114. phytosphingosine 1-phosphate [endoplasmic reticulum] SLIME rxn
   H+ [cytoplasm] + phytosphingosine 1-phosphate [endoplasmic reticulum] => 0.397493 long-chain base phosphate backbone [endoplasmic reticulum] + 0.284483 C18:0 chain [cytoplasm]
   Note: pseudo-reaction part of the SLIMEr formalism (PR #112); units in mg/gDWh

115. sphinganine [endoplasmic reticulum] SLIME rxn
   sphinganine [endoplasmic reticulum] => H+ [cytoplasm] + 0.302521 long-chain base backbone [endoplasmic reticulum] + 0.284483 C18:0 chain [cytoplasm]
   Note: pseudo-reaction part of the SLIMEr formalism (PR #112); units in mg/gDWh

116. sphinganine 1-phosphate [endoplasmic reticulum] SLIME rxn
   H+ [cytoplasm] + sphinganine 1-phosphate [endoplasmic reticulum] => 0.380485 long-chain base phosphate backbone [endoplasmic reticulum] + 0.284483 C18:0 chain [cytoplasm]
   Note: pseudo-reaction part of the SLIMEr formalism (PR #112); units in mg/gDWh

117. phosphatidate (1-16:0, 2-16:1) [endoplasmic reticulum membrane] SLIME rxn
   phosphatidate (1-16:0, 2-16:1) [endoplasmic reticulum membrane] => 0.64487 phosphatidate backbone [endoplasmic reticulum membrane] + 0.256429 C16:0 chain [cytoplasm] + 0.254413 C16:1 chain [cytoplasm]
   Note: pseudo-reaction part of the SLIMEr formalism (PR #112); units in mg/gDWh

118. phosphatidate (1-16:0, 2-18:1) [endoplasmic reticulum membrane] SLIME rxn
   phosphatidate (1-16:0, 2-18:1) [endoplasmic reticulum membrane] => 0.67494 phosphatidate backbone [endoplasmic reticulum membrane] + 0.256429 C16:0 chain [cytoplasm] + 0.282467 C18:1 chain [cytoplasm]
   Note: pseudo-reaction part of the SLIMEr formalism (PR #112); units in mg/gDWh

119. phosphatidate (1-16:1, 2-16:1) [endoplasmic reticulum membrane] SLIME rxn
   phosphatidate (1-16:1, 2-16:1) [endoplasmic reticulum membrane] => 0.64487 phosphatidate backbone [endoplasmic reticulum membrane] + 0.508826 C16:1 chain [cytoplasm]
   Note: pseudo-reaction part of the SLIMEr formalism (PR #112); units in mg/gDWh

120. phosphatidate (1-16:1, 2-18:1) [endoplasmic reticulum membrane] SLIME rxn
   phosphatidate (1-16:1, 2-18:1) [endoplasmic reticulum membrane] => 0.672924 phosphatidate backbone [endoplasmic reticulum membrane] + 0.254413 C16:1 chain [cytoplasm] + 0.282467 C18:1 chain [cytoplasm]
   Note: pseudo-reaction part of the SLIMEr formalism (PR #112); units in mg/gDWh

121. phosphatidate (1-18:0, 2-16:1) [endoplasmic reticulum membrane] SLIME rxn
   phosphatidate (1-18:0, 2-16:1) [endoplasmic reticulum membrane] => 0.67494 phosphatidate backbone [endoplasmic reticulum membrane] + 0.254413 C16:1 chain [cytoplasm] + 0.284483 C18:0 chain [cytoplasm]
   Note: pseudo-reaction part of the SLIMEr formalism (PR #112); units in mg/gDWh

122. phosphatidate (1-18:0, 2-18:1) [endoplasmic reticulum membrane] SLIME rxn
   phosphatidate (1-18:0, 2-18:1) [endoplasmic reticulum membrane] => 0.702993 phosphatidate backbone [endoplasmic reticulum membrane] + 0.284483 C18:0 chain [cytoplasm] + 0.282467 C18:1 chain [cytoplasm]
   Note: pseudo-reaction part of the SLIMEr formalism (PR #112); units in mg/gDWh

123. phosphatidate (1-18:1, 2-16:1) [endoplasmic reticulum membrane] SLIME rxn
   phosphatidate (1-18:1, 2-16:1) [endoplasmic reticulum membrane] => 0.672924 phosphatidate backbone [endoplasmic reticulum membrane] + 0.254413 C16:1 chain [cytoplasm] + 0.282467 C18:1 chain [cytoplasm]
   Note: pseudo-reaction part of the SLIMEr formalism (PR #112); units in mg/gDWh

124. phosphatidate (1-18:1, 2-18:1) [endoplasmic reticulum membrane] SLIME rxn
   phosphatidate (1-18:1, 2-18:1) [endoplasmic reticulum membrane] => 0.700978 phosphatidate backbone [endoplasmic reticulum membrane] + 0.564934 C18:1 chain [cytoplasm]
   Note: pseudo-reaction part of the SLIMEr formalism (PR #112); units in mg/gDWh

125. diglyceride (1-16:0, 2-16:1) [endoplasmic reticulum membrane] SLIME rxn
   diglyceride (1-16:0, 2-16:1) [endoplasmic reticulum membrane] => 0.568922 diglyceride backbone [endoplasmic reticulum membrane] + 0.256429 C16:0 chain [cytoplasm] + 0.254413 C16:1 chain [cytoplasm]
   Note: pseudo-reaction part of the SLIMEr formalism (PR #112); units in mg/gDWh

126. diglyceride (1-16:0, 2-18:1) [endoplasmic reticulum membrane] SLIME rxn
   diglyceride (1-16:0, 2-18:1) [endoplasmic reticulum membrane] => 0.59496 diglyceride backbone [endoplasmic reticulum membrane] + 0.256429 C16:0 chain [cytoplasm] + 0.282467 C18:1 chain [cytoplasm]
   Note: pseudo-reaction part of the SLIMEr formalism (PR #112); units in mg/gDWh

127. diglyceride (1-16:1, 2-16:1) [endoplasmic reticulum membrane] SLIME rxn
   diglyceride (1-16:1, 2-16:1) [endoplasmic reticulum membrane] => 0.56489 diglyceride backbone [endoplasmic reticulum membrane] + 0.508826 C16:1 chain [cytoplasm]
   Note: pseudo-reaction part of the SLIMEr formalism (PR #112); units in mg/gDWh

128. diglyceride (1-16:1, 2-18:1) [endoplasmic reticulum membrane] SLIME rxn
   diglyceride (1-16:1, 2-18:1) [endoplasmic reticulum membrane] => 0.592944 diglyceride backbone [endoplasmic reticulum membrane] + 0.254413 C16:1 chain [cytoplasm] + 0.282467 C18:1 chain [cytoplasm]
   Note: pseudo-reaction part of the SLIMEr formalism (PR #112); units in mg/gDWh

129. diglyceride (1-18:0, 2-16:1) [endoplasmic reticulum membrane] SLIME rxn
   diglyceride (1-18:0, 2-16:1) [endoplasmic reticulum membrane] => 0.59496 diglyceride backbone [endoplasmic reticulum membrane] + 0.254413 C16:1 chain [cytoplasm] + 0.284483 C18:0 chain [cytoplasm]
   Note: pseudo-reaction part of the SLIMEr formalism (PR #112); units in mg/gDWh

130. diglyceride (1-18:0, 2-18:1) [endoplasmic reticulum membrane] SLIME rxn
   diglyceride (1-18:0, 2-18:1) [endoplasmic reticulum membrane] => 0.623014 diglyceride backbone [endoplasmic reticulum membrane] + 0.284483 C18:0 chain [cytoplasm] + 0.282467 C18:1 chain [cytoplasm]
   Note: pseudo-reaction part of the SLIMEr formalism (PR #112); units in mg/gDWh

131. diglyceride (1-18:1, 2-16:1) [endoplasmic reticulum membrane] SLIME rxn
   diglyceride (1-18:1, 2-16:1) [endoplasmic reticulum membrane] => 0.592944 diglyceride backbone [endoplasmic reticulum membrane] + 0.254413 C16:1 chain [cytoplasm] + 0.282467 C18:1 chain [cytoplasm]
   Note: pseudo-reaction part of the SLIMEr formalism (PR #112); units in mg/gDWh

132. diglyceride (1-18:1, 2-18:1) [endoplasmic reticulum membrane] SLIME rxn
   diglyceride (1-18:1, 2-18:1) [endoplasmic reticulum membrane] => 0.620998 diglyceride backbone [endoplasmic reticulum membrane] + 0.564934 C18:1 chain [cytoplasm]
   Note: pseudo-reaction part of the SLIMEr formalism (PR #112); units in mg/gDWh

133. sn-2-acyl-1-lysophosphatidylinositol (16:1) [endoplasmic reticulum membrane] SLIME rxn
   sn-2-acyl-1-lysophosphatidylinositol (16:1) [endoplasmic reticulum membrane] => 0.564567 sn-2-acyl-1-lysophosphatidylinositol backbone [endoplasmic reticulum membrane] + 0.254413 C16:1 chain [cytoplasm]
   Note: pseudo-reaction part of the SLIMEr formalism (PR #112); units in mg/gDWh

134. sn-2-acyl-1-lysophosphatidylinositol (18:1) [endoplasmic reticulum membrane] SLIME rxn
   sn-2-acyl-1-lysophosphatidylinositol (18:1) [endoplasmic reticulum membrane] => 0.592621 sn-2-acyl-1-lysophosphatidylinositol backbone [endoplasmic reticulum membrane] + 0.282467 C18:1 chain [cytoplasm]
   Note: pseudo-reaction part of the SLIMEr formalism (PR #112); units in mg/gDWh

135. phosphatidylglycerol (1-16:0, 2-16:1) [mitochondrial membrane] SLIME rxn
   phosphatidylglycerol (1-16:0, 2-16:1) [mitochondrial membrane] => 0.720965 phosphatidylglycerol backbone [mitochondrial membrane] + 0.256429 C16:0 chain [cytoplasm] + 0.254413 C16:1 chain [cytoplasm]
   Note: pseudo-reaction part of the SLIMEr formalism (PR #112); units in mg/gDWh

136. phosphatidylglycerol (1-16:1, 2-16:1) [mitochondrial membrane] SLIME rxn
   phosphatidylglycerol (1-16:1, 2-16:1) [mitochondrial membrane] => 0.71895 phosphatidylglycerol backbone [mitochondrial membrane] + 0.508826 C16:1 chain [cytoplasm]
   Note: pseudo-reaction part of the SLIMEr formalism (PR #112); units in mg/gDWh

137. phosphatidylglycerol (1-18:0, 2-16:1) [mitochondrial membrane] SLIME rxn
   phosphatidylglycerol (1-18:0, 2-16:1) [mitochondrial membrane] => 0.749019 phosphatidylglycerol backbone [mitochondrial membrane] + 0.254413 C16:1 chain [cytoplasm] + 0.284483 C18:0 chain [cytoplasm]
   Note: pseudo-reaction part of the SLIMEr formalism (PR #112); units in mg/gDWh

138. phosphatidylglycerol (1-18:1, 2-16:1) [mitochondrial membrane] SLIME rxn
   phosphatidylglycerol (1-18:1, 2-16:1) [mitochondrial membrane] => 0.747003 phosphatidylglycerol backbone [mitochondrial membrane] + 0.254413 C16:1 chain [cytoplasm] + 0.282467 C18:1 chain [cytoplasm]
   Note: pseudo-reaction part of the SLIMEr formalism (PR #112); units in mg/gDWh

139. phosphatidylglycerol (1-16:0, 2-18:1) [mitochondrial membrane] SLIME rxn
   phosphatidylglycerol (1-16:0, 2-18:1) [mitochondrial membrane] => 0.749019 phosphatidylglycerol backbone [mitochondrial membrane] + 0.256429 C16:0 chain [cytoplasm] + 0.282467 C18:1 chain [cytoplasm]
   Note: pseudo-reaction part of the SLIMEr formalism (PR #112); units in mg/gDWh

140. phosphatidylglycerol (1-16:1, 2-18:1) [mitochondrial membrane] SLIME rxn
   phosphatidylglycerol (1-16:1, 2-18:1) [mitochondrial membrane] => 0.747003 phosphatidylglycerol backbone [mitochondrial membrane] + 0.254413 C16:1 chain [cytoplasm] + 0.282467 C18:1 chain [cytoplasm]
   Note: pseudo-reaction part of the SLIMEr formalism (PR #112); units in mg/gDWh

141. cardiolipin (1-16:0, 2-16:1, 3-16:0, 4-16:1) [mitochondrial membrane] SLIME rxn
   cardiolipin (1-16:0, 2-16:1, 3-16:0, 4-16:1) [mitochondrial membrane] => 1.35185 cardiolipin backbone [mitochondrial membrane] + 0.512858 C16:0 chain [cytoplasm] + 0.508826 C16:1 chain [cytoplasm]
   Note: pseudo-reaction part of the SLIMEr formalism (PR #112); units in mg/gDWh

142. cardiolipin (1-16:0, 2-16:1, 3-16:1, 4-16:1) [mitochondrial membrane] SLIME rxn
   cardiolipin (1-16:0, 2-16:1, 3-16:1, 4-16:1) [mitochondrial membrane] => 1.34782 cardiolipin backbone [mitochondrial membrane] + 0.256429 C16:0 chain [cytoplasm] + 0.763239 C16:1 chain [cytoplasm]
   Note: pseudo-reaction part of the SLIMEr formalism (PR #112); units in mg/gDWh

143. cardiolipin (1-16:0, 2-16:1, 3-18:0, 4-16:1) [mitochondrial membrane] SLIME rxn
   cardiolipin (1-16:0, 2-16:1, 3-18:0, 4-16:1) [mitochondrial membrane] => 1.37991 cardiolipin backbone [mitochondrial membrane] + 0.256429 C16:0 chain [cytoplasm] + 0.508826 C16:1 chain [cytoplasm] + 0.284483 C18:0 chain [cytoplasm]
   Note: pseudo-reaction part of the SLIMEr formalism (PR #112); units in mg/gDWh

144. cardiolipin (1-16:0, 2-16:1, 3-18:1, 4-16:1) [mitochondrial membrane] SLIME rxn
   cardiolipin (1-16:0, 2-16:1, 3-18:1, 4-16:1) [mitochondrial membrane] => 1.37587 cardiolipin backbone [mitochondrial membrane] + 0.256429 C16:0 chain [cytoplasm] + 0.508826 C16:1 chain [cytoplasm] + 0.282467 C18:1 chain [cytoplasm]
   Note: pseudo-reaction part of the SLIMEr formalism (PR #112); units in mg/gDWh

145. cardiolipin (1-16:0, 2-16:1, 3-16:0, 4-18:1) [mitochondrial membrane] SLIME rxn
   cardiolipin (1-16:0, 2-16:1, 3-16:0, 4-18:1) [mitochondrial membrane] => 1.37991 cardiolipin backbone [mitochondrial membrane] + 0.512858 C16:0 chain [cytoplasm] + 0.254413 C16:1 chain [cytoplasm] + 0.282467 C18:1 chain [cytoplasm]
   Note: pseudo-reaction part of the SLIMEr formalism (PR #112); units in mg/gDWh

146. cardiolipin (1-16:0, 2-16:1, 3-16:1, 4-18:1) [mitochondrial membrane] SLIME rxn
   cardiolipin (1-16:0, 2-16:1, 3-16:1, 4-18:1) [mitochondrial membrane] => 1.37587 cardiolipin backbone [mitochondrial membrane] + 0.256429 C16:0 chain [cytoplasm] + 0.508826 C16:1 chain [cytoplasm] + 0.282467 C18:1 chain [cytoplasm]
   Note: pseudo-reaction part of the SLIMEr formalism (PR #112); units in mg/gDWh

147. cardiolipin (1-16:1, 2-16:1, 3-16:0, 4-16:1) [mitochondrial membrane] SLIME rxn
   cardiolipin (1-16:1, 2-16:1, 3-16:0, 4-16:1) [mitochondrial membrane] => 1.34984 cardiolipin backbone [mitochondrial membrane] + 0.256429 C16:0 chain [cytoplasm] + 0.763239 C16:1 chain [cytoplasm]
   Note: pseudo-reaction part of the SLIMEr formalism (PR #112); units in mg/gDWh

148. cardiolipin (1-16:1, 2-16:1, 3-16:1, 4-16:1) [mitochondrial membrane] SLIME rxn
   cardiolipin (1-16:1, 2-16:1, 3-16:1, 4-16:1) [mitochondrial membrane] => 1.3458 cardiolipin backbone [mitochondrial membrane] + 1.01765 C16:1 chain [cytoplasm]
   Note: pseudo-reaction part of the SLIMEr formalism (PR #112); units in mg/gDWh

149. cardiolipin (1-16:1, 2-16:1, 3-18:0, 4-16:1) [mitochondrial membrane] SLIME rxn
   cardiolipin (1-16:1, 2-16:1, 3-18:0, 4-16:1) [mitochondrial membrane] => 1.37789 cardiolipin backbone [mitochondrial membrane] + 0.763239 C16:1 chain [cytoplasm] + 0.284483 C18:0 chain [cytoplasm]
   Note: pseudo-reaction part of the SLIMEr formalism (PR #112); units in mg/gDWh

150. cardiolipin (1-16:1, 2-16:1, 3-18:1, 4-16:1) [mitochondrial membrane] SLIME rxn
   cardiolipin (1-16:1, 2-16:1, 3-18:1, 4-16:1) [mitochondrial membrane] => 1.37386 cardiolipin backbone [mitochondrial membrane] + 0.763239 C16:1 chain [cytoplasm] + 0.282467 C18:1 chain [cytoplasm]
   Note: pseudo-reaction part of the SLIMEr formalism (PR #112); units in mg/gDWh

151. cardiolipin (1-16:1, 2-16:1, 3-16:0, 4-18:1) [mitochondrial membrane] SLIME rxn
   cardiolipin (1-16:1, 2-16:1, 3-16:0, 4-18:1) [mitochondrial membrane] => 1.37789 cardiolipin backbone [mitochondrial membrane] + 0.256429 C16:0 chain [cytoplasm] + 0.508826 C16:1 chain [cytoplasm] + 0.282467 C18:1 chain [cytoplasm]
   Note: pseudo-reaction part of the SLIMEr formalism (PR #112); units in mg/gDWh

152. cardiolipin (1-16:1, 2-16:1, 3-16:1, 4-18:1) [mitochondrial membrane] SLIME rxn
   cardiolipin (1-16:1, 2-16:1, 3-16:1, 4-18:1) [mitochondrial membrane] => 1.37386 cardiolipin backbone [mitochondrial membrane] + 0.763239 C16:1 chain [cytoplasm] + 0.282467 C18:1 chain [cytoplasm]
   Note: pseudo-reaction part of the SLIMEr formalism (PR #112); units in mg/gDWh

153. cardiolipin (1-18:0, 2-16:1, 3-16:0, 4-16:1) [mitochondrial membrane] SLIME rxn
   cardiolipin (1-18:0, 2-16:1, 3-16:0, 4-16:1) [mitochondrial membrane] => 1.37991 cardiolipin backbone [mitochondrial membrane] + 0.256429 C16:0 chain [cytoplasm] + 0.508826 C16:1 chain [cytoplasm] + 0.284483 C18:0 chain [cytoplasm]
   Note: pseudo-reaction part of the SLIMEr formalism (PR #112); units in mg/gDWh

154. cardiolipin (1-18:0, 2-16:1, 3-16:1, 4-16:1) [mitochondrial membrane] SLIME rxn
   cardiolipin (1-18:0, 2-16:1, 3-16:1, 4-16:1) [mitochondrial membrane] => 1.37587 cardiolipin backbone [mitochondrial membrane] + 0.763239 C16:1 chain [cytoplasm] + 0.284483 C18:0 chain [cytoplasm]
   Note: pseudo-reaction part of the SLIMEr formalism (PR #112); units in mg/gDWh

155. cardiolipin (1-18:0, 2-16:1, 3-18:0, 4-16:1) [mitochondrial membrane] SLIME rxn
   cardiolipin (1-18:0, 2-16:1, 3-18:0, 4-16:1) [mitochondrial membrane] => 1.40796 cardiolipin backbone [mitochondrial membrane] + 0.508826 C16:1 chain [cytoplasm] + 0.568965 C18:0 chain [cytoplasm]
   Note: pseudo-reaction part of the SLIMEr formalism (PR #112); units in mg/gDWh

156. cardiolipin (1-18:0, 2-16:1, 3-18:1, 4-16:1) [mitochondrial membrane] SLIME rxn
   cardiolipin (1-18:0, 2-16:1, 3-18:1, 4-16:1) [mitochondrial membrane] => 1.40393 cardiolipin backbone [mitochondrial membrane] + 0.508826 C16:1 chain [cytoplasm] + 0.284483 C18:0 chain [cytoplasm] + 0.282467 C18:1 chain [cytoplasm]
   Note: pseudo-reaction part of the SLIMEr formalism (PR #112); units in mg/gDWh

157. cardiolipin (1-18:0, 2-16:1, 3-16:0, 4-18:1) [mitochondrial membrane] SLIME rxn
   cardiolipin (1-18:0, 2-16:1, 3-16:0, 4-18:1) [mitochondrial membrane] => 1.40796 cardiolipin backbone [mitochondrial membrane] + 0.256429 C16:0 chain [cytoplasm] + 0.254413 C16:1 chain [cytoplasm] + 0.284483 C18:0 chain [cytoplasm] + 0.282467 C18:1 chain [cytoplasm]
   Note: pseudo-reaction part of the SLIMEr formalism (PR #112); units in mg/gDWh

158. cardiolipin (1-18:0, 2-16:1, 3-16:1, 4-18:1) [mitochondrial membrane] SLIME rxn
   cardiolipin (1-18:0, 2-16:1, 3-16:1, 4-18:1) [mitochondrial membrane] => 1.40393 cardiolipin backbone [mitochondrial membrane] + 0.508826 C16:1 chain [cytoplasm] + 0.284483 C18:0 chain [cytoplasm] + 0.282467 C18:1 chain [cytoplasm]
   Note: pseudo-reaction part of the SLIMEr formalism (PR #112); units in mg/gDWh

159. cardiolipin (1-18:1, 2-16:1, 3-16:0, 4-16:1) [mitochondrial membrane] SLIME rxn
   cardiolipin (1-18:1, 2-16:1, 3-16:0, 4-16:1) [mitochondrial membrane] => 1.37789 cardiolipin backbone [mitochondrial membrane] + 0.256429 C16:0 chain [cytoplasm] + 0.508826 C16:1 chain [cytoplasm] + 0.282467 C18:1 chain [cytoplasm]
   Note: pseudo-reaction part of the SLIMEr formalism (PR #112); units in mg/gDWh

160. cardiolipin (1-18:1, 2-16:1, 3-16:1, 4-16:1) [mitochondrial membrane] SLIME rxn
   cardiolipin (1-18:1, 2-16:1, 3-16:1, 4-16:1) [mitochondrial membrane] => 1.37386 cardiolipin backbone [mitochondrial membrane] + 0.763239 C16:1 chain [cytoplasm] + 0.282467 C18:1 chain [cytoplasm]
   Note: pseudo-reaction part of the SLIMEr formalism (PR #112); units in mg/gDWh

161. cardiolipin (1-18:1, 2-16:1, 3-18:0, 4-16:1) [mitochondrial membrane] SLIME rxn
   cardiolipin (1-18:1, 2-16:1, 3-18:0, 4-16:1) [mitochondrial membrane] => 1.40594 cardiolipin backbone [mitochondrial membrane] + 0.508826 C16:1 chain [cytoplasm] + 0.284483 C18:0 chain [cytoplasm] + 0.282467 C18:1 chain [cytoplasm]
   Note: pseudo-reaction part of the SLIMEr formalism (PR #112); units in mg/gDWh

162. cardiolipin (1-18:1, 2-16:1, 3-18:1, 4-16:1) [mitochondrial membrane] SLIME rxn
   cardiolipin (1-18:1, 2-16:1, 3-18:1, 4-16:1) [mitochondrial membrane] => 1.40191 cardiolipin backbone [mitochondrial membrane] + 0.508826 C16:1 chain [cytoplasm] + 0.564934 C18:1 chain [cytoplasm]
   Note: pseudo-reaction part of the SLIMEr formalism (PR #112); units in mg/gDWh

163. cardiolipin (1-18:1, 2-16:1, 3-16:0, 4-18:1) [mitochondrial membrane] SLIME rxn
   cardiolipin (1-18:1, 2-16:1, 3-16:0, 4-18:1) [mitochondrial membrane] => 1.40594 cardiolipin backbone [mitochondrial membrane] + 0.256429 C16:0 chain [cytoplasm] + 0.254413 C16:1 chain [cytoplasm] + 0.564934 C18:1 chain [cytoplasm]
   Note: pseudo-reaction part of the SLIMEr formalism (PR #112); units in mg/gDWh

164. cardiolipin (1-18:1, 2-16:1, 3-16:1, 4-18:1) [mitochondrial membrane] SLIME rxn
   cardiolipin (1-18:1, 2-16:1, 3-16:1, 4-18:1) [mitochondrial membrane] => 1.40191 cardiolipin backbone [mitochondrial membrane] + 0.508826 C16:1 chain [cytoplasm] + 0.564934 C18:1 chain [cytoplasm]
   Note: pseudo-reaction part of the SLIMEr formalism (PR #112); units in mg/gDWh

165. cardiolipin (1-16:0, 2-18:1, 3-16:0, 4-16:1) [mitochondrial membrane] SLIME rxn
   cardiolipin (1-16:0, 2-18:1, 3-16:0, 4-16:1) [mitochondrial membrane] => 1.37991 cardiolipin backbone [mitochondrial membrane] + 0.512858 C16:0 chain [cytoplasm] + 0.254413 C16:1 chain [cytoplasm] + 0.282467 C18:1 chain [cytoplasm]
   Note: pseudo-reaction part of the SLIMEr formalism (PR #112); units in mg/gDWh

166. cardiolipin (1-16:0, 2-18:1, 3-16:1, 4-16:1) [mitochondrial membrane] SLIME rxn
   cardiolipin (1-16:0, 2-18:1, 3-16:1, 4-16:1) [mitochondrial membrane] => 1.37587 cardiolipin backbone [mitochondrial membrane] + 0.256429 C16:0 chain [cytoplasm] + 0.508826 C16:1 chain [cytoplasm] + 0.282467 C18:1 chain [cytoplasm]
   Note: pseudo-reaction part of the SLIMEr formalism (PR #112); units in mg/gDWh

167. cardiolipin (1-16:0, 2-18:1, 3-18:0, 4-16:1) [mitochondrial membrane] SLIME rxn
   cardiolipin (1-16:0, 2-18:1, 3-18:0, 4-16:1) [mitochondrial membrane] => 1.40796 cardiolipin backbone [mitochondrial membrane] + 0.256429 C16:0 chain [cytoplasm] + 0.254413 C16:1 chain [cytoplasm] + 0.284483 C18:0 chain [cytoplasm] + 0.282467 C18:1 chain [cytoplasm]
   Note: pseudo-reaction part of the SLIMEr formalism (PR #112); units in mg/gDWh

168. cardiolipin (1-16:0, 2-18:1, 3-18:1, 4-16:1) [mitochondrial membrane] SLIME rxn
   cardiolipin (1-16:0, 2-18:1, 3-18:1, 4-16:1) [mitochondrial membrane] => 1.40393 cardiolipin backbone [mitochondrial membrane] + 0.256429 C16:0 chain [cytoplasm] + 0.254413 C16:1 chain [cytoplasm] + 0.564934 C18:1 chain [cytoplasm]
   Note: pseudo-reaction part of the SLIMEr formalism (PR #112); units in mg/gDWh

169. cardiolipin (1-16:0, 2-18:1, 3-16:0, 4-18:1) [mitochondrial membrane] SLIME rxn
   cardiolipin (1-16:0, 2-18:1, 3-16:0, 4-18:1) [mitochondrial membrane] => 1.40796 cardiolipin backbone [mitochondrial membrane] + 0.512858 C16:0 chain [cytoplasm] + 0.564934 C18:1 chain [cytoplasm]
   Note: pseudo-reaction part of the SLIMEr formalism (PR #112); units in mg/gDWh

170. cardiolipin (1-16:0, 2-18:1, 3-16:1, 4-18:1) [mitochondrial membrane] SLIME rxn
   cardiolipin (1-16:0, 2-18:1, 3-16:1, 4-18:1) [mitochondrial membrane] => 1.40393 cardiolipin backbone [mitochondrial membrane] + 0.256429 C16:0 chain [cytoplasm] + 0.254413 C16:1 chain [cytoplasm] + 0.564934 C18:1 chain [cytoplasm]
   Note: pseudo-reaction part of the SLIMEr formalism (PR #112); units in mg/gDWh

171. cardiolipin (1-16:1, 2-18:1, 3-16:0, 4-16:1) [mitochondrial membrane] SLIME rxn
   cardiolipin (1-16:1, 2-18:1, 3-16:0, 4-16:1) [mitochondrial membrane] => 1.37789 cardiolipin backbone [mitochondrial membrane] + 0.256429 C16:0 chain [cytoplasm] + 0.508826 C16:1 chain [cytoplasm] + 0.282467 C18:1 chain [cytoplasm]
   Note: pseudo-reaction part of the SLIMEr formalism (PR #112); units in mg/gDWh

172. cardiolipin (1-16:1, 2-18:1, 3-16:1, 4-16:1) [mitochondrial membrane] SLIME rxn
   cardiolipin (1-16:1, 2-18:1, 3-16:1, 4-16:1) [mitochondrial membrane] => 1.37386 cardiolipin backbone [mitochondrial membrane] + 0.763239 C16:1 chain [cytoplasm] + 0.282467 C18:1 chain [cytoplasm]
   Note: pseudo-reaction part of the SLIMEr formalism (PR #112); units in mg/gDWh

173. cardiolipin (1-16:1, 2-18:1, 3-18:0, 4-16:1) [mitochondrial membrane] SLIME rxn
   cardiolipin (1-16:1, 2-18:1, 3-18:0, 4-16:1) [mitochondrial membrane] => 1.40594 cardiolipin backbone [mitochondrial membrane] + 0.508826 C16:1 chain [cytoplasm] + 0.284483 C18:0 chain [cytoplasm] + 0.282467 C18:1 chain [cytoplasm]
   Note: pseudo-reaction part of the SLIMEr formalism (PR #112); units in mg/gDWh

174. cardiolipin (1-16:1, 2-18:1, 3-18:1, 4-16:1) [mitochondrial membrane] SLIME rxn
   cardiolipin (1-16:1, 2-18:1, 3-18:1, 4-16:1) [mitochondrial membrane] => 1.40191 cardiolipin backbone [mitochondrial membrane] + 0.508826 C16:1 chain [cytoplasm] + 0.564934 C18:1 chain [cytoplasm]
   Note: pseudo-reaction part of the SLIMEr formalism (PR #112); units in mg/gDWh

175. cardiolipin (1-16:1, 2-18:1, 3-16:0, 4-18:1) [mitochondrial membrane] SLIME rxn
   cardiolipin (1-16:1, 2-18:1, 3-16:0, 4-18:1) [mitochondrial membrane] => 1.40594 cardiolipin backbone [mitochondrial membrane] + 0.256429 C16:0 chain [cytoplasm] + 0.254413 C16:1 chain [cytoplasm] + 0.564934 C18:1 chain [cytoplasm]
   Note: pseudo-reaction part of the SLIMEr formalism (PR #112); units in mg/gDWh

176. cardiolipin (1-16:1, 2-18:1, 3-16:1, 4-18:1) [mitochondrial membrane] SLIME rxn
   cardiolipin (1-16:1, 2-18:1, 3-16:1, 4-18:1) [mitochondrial membrane] => 1.40191 cardiolipin backbone [mitochondrial membrane] + 0.508826 C16:1 chain [cytoplasm] + 0.564934 C18:1 chain [cytoplasm]
   Note: pseudo-reaction part of the SLIMEr formalism (PR #112); units in mg/gDWh

177. cardiolipin (1-18:1, 2-18:1, 3-16:0, 4-16:1) [mitochondrial membrane] SLIME rxn
   cardiolipin (1-18:1, 2-18:1, 3-16:0, 4-16:1) [mitochondrial membrane] => 1.40594 cardiolipin backbone [mitochondrial membrane] + 0.256429 C16:0 chain [cytoplasm] + 0.254413 C16:1 chain [cytoplasm] + 0.564934 C18:1 chain [cytoplasm]
   Note: pseudo-reaction part of the SLIMEr formalism (PR #112); units in mg/gDWh

178. cardiolipin (1-18:1, 2-18:1, 3-16:1, 4-16:1) [mitochondrial membrane] SLIME rxn
   cardiolipin (1-18:1, 2-18:1, 3-16:1, 4-16:1) [mitochondrial membrane] => 1.40191 cardiolipin backbone [mitochondrial membrane] + 0.508826 C16:1 chain [cytoplasm] + 0.564934 C18:1 chain [cytoplasm]
   Note: pseudo-reaction part of the SLIMEr formalism (PR #112); units in mg/gDWh

179. cardiolipin (1-18:1, 2-18:1, 3-18:0, 4-16:1) [mitochondrial membrane] SLIME rxn
   cardiolipin (1-18:1, 2-18:1, 3-18:0, 4-16:1) [mitochondrial membrane] => 1.434 cardiolipin backbone [mitochondrial membrane] + 0.254413 C16:1 chain [cytoplasm] + 0.284483 C18:0 chain [cytoplasm] + 0.564934 C18:1 chain [cytoplasm]
   Note: pseudo-reaction part of the SLIMEr formalism (PR #112); units in mg/gDWh

180. cardiolipin (1-18:1, 2-18:1, 3-18:1, 4-16:1) [mitochondrial membrane] SLIME rxn
   cardiolipin (1-18:1, 2-18:1, 3-18:1, 4-16:1) [mitochondrial membrane] => 1.42997 cardiolipin backbone [mitochondrial membrane] + 0.254413 C16:1 chain [cytoplasm] + 0.8474 C18:1 chain [cytoplasm]
   Note: pseudo-reaction part of the SLIMEr formalism (PR #112); units in mg/gDWh

181. cardiolipin (1-18:1, 2-18:1, 3-16:0, 4-18:1) [mitochondrial membrane] SLIME rxn
   cardiolipin (1-18:1, 2-18:1, 3-16:0, 4-18:1) [mitochondrial membrane] => 1.434 cardiolipin backbone [mitochondrial membrane] + 0.256429 C16:0 chain [cytoplasm] + 0.8474 C18:1 chain [cytoplasm]
   Note: pseudo-reaction part of the SLIMEr formalism (PR #112); units in mg/gDWh

182. cardiolipin (1-18:1, 2-18:1, 3-16:1, 4-18:1) [mitochondrial membrane] SLIME rxn
   cardiolipin (1-18:1, 2-18:1, 3-16:1, 4-18:1) [mitochondrial membrane] => 1.42997 cardiolipin backbone [mitochondrial membrane] + 0.254413 C16:1 chain [cytoplasm] + 0.8474 C18:1 chain [cytoplasm]
   Note: pseudo-reaction part of the SLIMEr formalism (PR #112); units in mg/gDWh

183. cardiolipin (1-16:0, 2-16:1, 3-18:1, 4-18:1) [mitochondrial membrane] SLIME rxn
   cardiolipin (1-16:0, 2-16:1, 3-18:1, 4-18:1) [mitochondrial membrane] => 1.40393 cardiolipin backbone [mitochondrial membrane] + 0.256429 C16:0 chain [cytoplasm] + 0.254413 C16:1 chain [cytoplasm] + 0.564934 C18:1 chain [cytoplasm]
   Note: pseudo-reaction part of the SLIMEr formalism (PR #112); units in mg/gDWh

184. cardiolipin (1-16:1, 2-16:1, 3-18:1, 4-18:1) [mitochondrial membrane] SLIME rxn
   cardiolipin (1-16:1, 2-16:1, 3-18:1, 4-18:1) [mitochondrial membrane] => 1.40191 cardiolipin backbone [mitochondrial membrane] + 0.508826 C16:1 chain [cytoplasm] + 0.564934 C18:1 chain [cytoplasm]
   Note: pseudo-reaction part of the SLIMEr formalism (PR #112); units in mg/gDWh

185. cardiolipin (1-18:0, 2-16:1, 3-18:1, 4-18:1) [mitochondrial membrane] SLIME rxn
   cardiolipin (1-18:0, 2-16:1, 3-18:1, 4-18:1) [mitochondrial membrane] => 1.43198 cardiolipin backbone [mitochondrial membrane] + 0.254413 C16:1 chain [cytoplasm] + 0.284483 C18:0 chain [cytoplasm] + 0.564934 C18:1 chain [cytoplasm]
   Note: pseudo-reaction part of the SLIMEr formalism (PR #112); units in mg/gDWh

186. cardiolipin (1-18:1, 2-16:1, 3-18:1, 4-18:1) [mitochondrial membrane] SLIME rxn
   cardiolipin (1-18:1, 2-16:1, 3-18:1, 4-18:1) [mitochondrial membrane] => 1.42997 cardiolipin backbone [mitochondrial membrane] + 0.254413 C16:1 chain [cytoplasm] + 0.8474 C18:1 chain [cytoplasm]
   Note: pseudo-reaction part of the SLIMEr formalism (PR #112); units in mg/gDWh

187. cardiolipin (1-16:0, 2-18:1, 3-18:1, 4-18:1) [mitochondrial membrane] SLIME rxn
   cardiolipin (1-16:0, 2-18:1, 3-18:1, 4-18:1) [mitochondrial membrane] => 1.43198 cardiolipin backbone [mitochondrial membrane] + 0.256429 C16:0 chain [cytoplasm] + 0.8474 C18:1 chain [cytoplasm]
   Note: pseudo-reaction part of the SLIMEr formalism (PR #112); units in mg/gDWh

188. cardiolipin (1-16:1, 2-18:1, 3-18:1, 4-18:1) [mitochondrial membrane] SLIME rxn
   cardiolipin (1-16:1, 2-18:1, 3-18:1, 4-18:1) [mitochondrial membrane] => 1.42997 cardiolipin backbone [mitochondrial membrane] + 0.254413 C16:1 chain [cytoplasm] + 0.8474 C18:1 chain [cytoplasm]
   Note: pseudo-reaction part of the SLIMEr formalism (PR #112); units in mg/gDWh